Conivaptan Drug Metabolism Action Pathway (SMP0143307, PW144975)

Organism: Homo sapiens
Category: Metabolite Pathway / Drug Action

Compounds and other labels in the diagram
Conivaptan